7-cyano-7-deazaguanine biosynthesis in Carboxydothermus hydrogenoformans (strain ATCC BAA-161 / DSM 6008 / Z-2901)

Class: Purine metabolism

Member: 7-cyano-7-deazaguanine synthase, gene queC (CHY_0952), UniProt Q3ADI5, EC 6.3.4.20
  7-carboxy-7-carbaguanine + NH4(+) + 2 ATP => 7-cyano-7-carbaguanine + 2 AMP + 2 diphosphate + 2 H(+) [RHEA:27982]
  7-carboxy-7-carbaguanine + ATP + H(+) => 7-carboxyadenylyl-7-carbaguanine + diphosphate [RHEA:85175]
  7-carboxyadenylyl-7-carbaguanine + NH4(+) => 7-amido-7-carbaguanine + AMP + 2 H(+) [RHEA:85179]
  7-amido-7-carbaguanine + ATP => 7-iminomethyladenylyl-7-carbaguanine + diphosphate [RHEA:85183]
  7-iminomethyladenylyl-7-carbaguanine => 7-cyano-7-carbaguanine + AMP + H(+) [RHEA:85187]
  Cofactors: Zn(2+)
  Evidence for the pathway: by sequence model
